astressin B
Homo sapiens, Comparative Toxicogenomics Database, MeSH C120841

Interactions in context:
- astressin B binds to and results in decreased activity of CRHR2 protein (PMID 16014403)
